Caption: Hypothetical trafficking pattern of dually acylated proteins. Hypothetical pathway for an exemplar dually acylated myristoylated/palmitoylated trypanosomatid protein, calflagin/FCaBP, based in part on data in [] and []. (1) Newly-synthesized protein (blue) is myristoylated by NMT and (2) associates with vesicles in the Golgi, perhaps having a distinct lipid composition specifying flagellar pocket (FP) targeting. (3) The vesicles traffick to and fuse with the flagellar pocket. (4) If the protein is not palmitoylated by PAT (orange, shown here in the FP), it trafficks to the pellicular membrane. (5) If the protein is palmitoylated, it has two possible fates, depending on whether it also possesses a polybasic region (KKKK). (6) If KKKK is present, the protein enters the flagellar compartment and associates with the flagellar membrane. (7) If KKKK is absent, it continues onto the pellicular membrane. This is only one model for trafficking of one protein. Additional known and possible factors specifying trafficking of acylated proteins include protein-protein interactions, the specific lipid chemistry of distinct membrane domains, such as the flagellar membrane [], and the location of the specific PAT.
Paper: Acylation in trypanosomatids: an essential process and potential drug target. Amanda M. Goldston, et al. Trends Parasitol. ;30(7):350-360. PMC4190163, F3
Pathway figure: Hypothetical trafficking pattern of dually acylated proteins
